Purine metabolism in Salmonella phage PMBT28

Class: Purine metabolism

Member: dATP/dGTP diphosphohydrolase, UniProt A0A2L0V161, EC 3.6.1.9
  dGTP + H2O = dGMP + diphosphate + H(+) [RHEA:28362]
  dATP + H2O = dAMP + diphosphate + H(+) [RHEA:28334]
  Cofactors: Co(2+)
  Evidence for the pathway: by similarity
Member: N6-succino-2-amino-2'-deoxyadenylate synthase, gene purZ, UniProt A0A2L0V130, EC 6.3.4.25
  dGMP + L-aspartate + ATP => (2S)-2-amino-2'-deoxyadenylo-succinate + ADP + phosphate + 2 H(+) [RHEA:67628] PMID:33926954
  Cofactors: Mg(2+)
  Function: Involved in the synthesis of the atypical nucleotide dZTP (2-amino-2'-deoxyadenosine-5'-triphosphate). Catalyzes the condensation of aspartate with deoxyguanylate into dSMP (N6-succino-2-amino-2'-deoxyadenylate), which undergoes defumarylation and phosphorylation respectively by host PurB and guanylate/nucleoside diphosphate kinases to give dZTP. dZTP is integrated into the viral genome instead of adenine by the viral DNA polymerase. This Z-base probably completely replaces adenosine and forms a triple bond to the opposite T-base. The resulting non-standard viral DNA is called Z-genome. The chemically modified DNA is probably harder for the host bacteria to digest with nucleases or restriction enzymes.
  Evidence for the pathway: by sequence model
